Curated chemical-gene interactions, Comparative Toxicogenomics Database
Organism: Rattus norvegicus

Effects on cell and tissue processes:
- [Indomethacin affects amino acid metabolic process] which results in decreased abundance of the compound, in Urine (PMID 36868495)

Compound: furoylglycine (MeSH C090449)
